AMP biosynthesis via salvage pathway in Neisseria cinerea

Class: Purine metabolism

Sub-pathway: AMP from ADP
Step 1 of 1: Adenylate kinase, gene adk, UniProt Q59594, EC 2.7.4.3
  AMP + ATP = 2 ADP [RHEA:12973]
  Location: Cytoplasm
  Function: Catalyzes the reversible transfer of the terminal phosphate group between ATP and AMP. Plays an important role in cellular energy homeostasis and in adenine nucleotide metabolism.
  Evidence for the pathway: by sequence model
